Organism: Desulfitobacterium hafniense (strain Y51)

Sub-pathway: 5-amino-1-(5-phospho-D-ribosyl)imidazole from N(2)-formyl-N(1)-(5-phospho-D-ribosyl)glycinamide
Step 2 of 2: Phosphoribosylformylglycinamidine cyclo-ligase, gene purM (DSY3929), UniProt Q24QH4, EC 6.3.3.1
  2-formamido-N(1)-(5-O-phospho-beta-D-ribosyl)acetamidine + ATP = 5-amino-1-(5-phospho-beta-D-ribosyl)imidazole + ADP + phosphate + H(+) [RHEA:23032]
  Location: Cytoplasm
  Evidence for the pathway: by sequence model

Sub-pathway: 5-amino-1-(5-phospho-D-ribosyl)imidazole-4-carboxamide from 5-amino-1-(5-phospho-D-ribosyl)imidazole-4-carboxylate
Step 1 of 2: Phosphoribosylaminoimidazole-succinocarboxamide synthase, gene purC (DSY3931), UniProt Q24QH2, EC 6.3.2.6
  5-amino-1-(5-phospho-D-ribosyl)imidazole-4-carboxylate + L-aspartate + ATP = (2S)-2-[5-amino-1-(5-phospho-beta-D-ribosyl)imidazole-4-carboxamido]succinate + ADP + phosphate + 2 H(+) [RHEA:22628]
  Evidence for the pathway: by sequence model

Sub-pathway: 5-formamido-1-(5-phospho-D-ribosyl)imidazole-4-carboxamide from 5-amino-1-(5-phospho-D-ribosyl)imidazole-4-carboxamide (10-formyl THF route)
Step 1 of 1: Bifunctional purine biosynthesis protein PurH, gene purH (DSY3927), UniProt Q24QH6, EC 2.1.2.3, 3.5.4.10
  (6R)-10-formyltetrahydrofolate + 5-amino-1-(5-phospho-beta-D-ribosyl)imidazole-4-carboxamide = 5-formamido-1-(5-phospho-D-ribosyl)imidazole-4-carboxamide + (6S)-5,6,7,8-tetrahydrofolate [RHEA:22192]
  IMP + H2O = 5-formamido-1-(5-phospho-D-ribosyl)imidazole-4-carboxamide [RHEA:18445]
  Evidence for the pathway: by sequence model

Sub-pathway: IMP from 5-formamido-1-(5-phospho-D-ribosyl)imidazole-4-carboxamide
Step 1 of 1: Bifunctional purine biosynthesis protein PurH, gene purH (DSY3927), UniProt Q24QH6, EC 2.1.2.3, 3.5.4.10
  (6R)-10-formyltetrahydrofolate + 5-amino-1-(5-phospho-beta-D-ribosyl)imidazole-4-carboxamide = 5-formamido-1-(5-phospho-D-ribosyl)imidazole-4-carboxamide + (6S)-5,6,7,8-tetrahydrofolate [RHEA:22192]
  IMP + H2O = 5-formamido-1-(5-phospho-D-ribosyl)imidazole-4-carboxamide [RHEA:18445]
  Evidence for the pathway: by sequence model

Pathway: IMP biosynthesis via de novo pathway (purine metabolism) in Desulfitobacterium hafniense (strain Y51).
